Organisms with evidence: Solanum lycopersicum, Solanum pennellii
Source: PlantCyc 17.0

Steps:
1. 4-(3-methylbutanoyl)sucrose + 2-methylbutanoyl-CoA => 3-(2-methylbutanoyl)-4-(3-methylbutanoyl)sucrose + coenzyme A (EC 2.3.1)
   enzyme: sucrose 4-isovalerate-3-O-2-methyl-butyryltransferase [Solanum pennellii], encoded by ASAT2; evidence: PMID 16616872, 26715757. Note: Using an genomic approach potential acyltransferases of the BAHD family have been identified in the genome of Solanum lycopsersicum presumed to be able decorating the backbone of sucrose. The orthologous gene to the Solanum lycopersicum ASAT2 encoded acyltransferase in Solanum pennellii, also referred to as ASAT2, has an amino acid identity of 95.1% to ASAT2 from Solanum lycopersicum. However, the acyltransferase ASAT2 from Solanum penellii exhibited only very low catalytic activities with sucrose-4-isovalerate and the various acyl-CoA's such as isovaleryl-CoA, isobutanoyl-CoA, 2-methylbutanoyl-CoA, decanoyl-CoA and lauroyl-CoA to form the respective sucrose-3,4-diisovalerate, sucrose-3-isobutanoyl-4-isovalerate, sucrose-3-decanoyl-4-isovalerate, sucrose-3-lauroyl-4-isovalerate and sucrose-3-(2-methyl)butyryl-4-isovalerate. Transgenic plant experiments crossing ASAT2 mutants, the Solanum pennellii ASAT2 and the ASAT2 gene of Solanum lycopersicum revealed the recessive nature of ASAT2 in Solanum pennellii. Nevertheless, mRNA of ASAT2 accumulates in I/IV-trichomes of Solanum pennellii showing the high expression of the respective ASAT2.
   enzyme: sucrose 4-isovalerate-3-O-2-methyl-butyryltransferase [Solanum lycopersicum], encoded by ASAT2; evidence: PMID 16616872, 26715757. Note: 92 genes presumably encoding for acyltransferases of the BAHD family have been identified in the genome of Solanum lycopsersicum potentially able to decorate the backbone of sucrose. Those specialized acylsucrose metabolites are found in abundance in trichomes of members of the Solanaceae family. Strong candidate genes have been silenced in RNAi transformed Solanum lycopersicum plants. The subsequent metabolic profiling revealed that the ASAT2 encoded protein from Solanum lycopsersicum was able to use monoacylated metabolites produced by the ASAT1 encoded acyltransferase, to utilize various acyl-CoA's for further acylation. The ASAT2 encoded protein was heterologously expressed in E. coli, purified to homogeneity and subjected to biochemical assays to determine catalytic properties and substrate specificities. Using the recombinant ASAT2 acyltransferase of Solanum lycopersicum and sucrose-4-isovalerate as substrate demonstrated the ability of the enzyme to efficiently use short and long chain acyl-CoA's. With the exception of the acyl donor isovaleryl-CoA which only generated negligible amounts of sucrose-3,4-diisovalerate, the ASAT2 encoded acyltransferase readily acylated the 3-position of the pyranose moiety of sucrose-4-isovalerate and formed sucrose-3-isobutanoyl-4-isovalerate with isobutanoyl-CoA, sucrose-3-decanoyl-4-isovalerate with 2-methylbutanoyl-CoA, sucrose-3-lauroyl-4-isovalerate with decanoyl-CoA and sucrose-3-(2-methyl)butyryl-4-isovalerate with lauroyl-CoA. As previously shown for ASAT1, the ASAT2 encoded protein was also inhibited by increasing concentration of the long-chain acyl-CoA lauroyl-CoA. In addition, functional complementation of introgression mutants with the ASAT2 gene restored the metabolic profile of Solanum lycopsersicum and confirmed the function of the ASAT2 encoded protein as 3-O-acyltransferase participating in the biosynthesis of a variety of oligo-acylsucroses. The function of the ASAT2 encoded acyltransferase was also shown in an in vitro experiment where all four acyltransferases (ASAT1-4) are in the mix and act simultaneously on sucrose and various acyl-CoA's producing the main acylsucrose metabolites found in Solanum lycopersicum. The substrate specificity of the ASAT2 enzyme has been shown to be dependent on two amino acid residues in the vicinity of the putative acyl-CoA-binding pocket, i.e. Val/Phe408 which strongly determined whether or not isovaleryl-CoA is used as acyl donor and Leu43 which governed the use of 2-methylbutanoyl-CoA as acyl donor. The mRNA of ASAT2 has been shown by to accumulate in the I/IV-trichomes, the presumed place of production of acylsugars in Solanum lycopersicum. The tip cells of I/IV-trichomes also highly expressed GFP (green fluorescent protein)-β-glucuronidase (GFP-GUS) reporter genes associated with ASAT2 confirming the cellular location of the enzyme.
2. 4-(3-methylbutanoyl)sucrose + lauroyl-CoA => 3-dodecanoyl-4-(3-methylbutanoyl)sucrose + coenzyme A (EC 2.3.1)
   enzyme: sucrose 4-isovalerate-3-O-lauroyltransferase [Solanum pennellii], encoded by ASAT2; evidence: PMID 16616872, 26715757. Note: Using an genomic approach potential acyltransferases of the BAHD family have been identified in the genome of Solanum lycopsersicum presumed to be able decorating the backbone of sucrose. The orthologous gene to the Solanum lycopersicum ASAT2 encoded acyltransferase in Solanum pennellii, also referred to as ASAT2, has an amino acid identity of 95.1% to ASAT2 from Solanum lycopersicum. However, the acyltransferase ASAT2 from Solanum penellii exhibited only very low catalytic activities with sucrose-4-isovalerate and the various acyl-CoA's such as isovaleryl-CoA, isobutanoyl-CoA, 2-methylbutanoyl-CoA, decanoyl-CoA and lauroyl-CoA to form the respective sucrose-3,4-diisovalerate, sucrose-3-isobutanoyl-4-isovalerate, sucrose-3-decanoyl-4-isovalerate, sucrose-3-lauroyl-4-isovalerate and sucrose-3-(2-methyl)butyryl-4-isovalerate. Transgenic plant experiments crossing ASAT2 mutants, the Solanum pennellii ASAT2 and the ASAT2 gene of Solanum lycopersicum revealed the recessive nature of ASAT2 in Solanum pennellii. Nevertheless, mRNA of ASAT2 accumulates in I/IV-trichomes of Solanum pennellii showing the high expression of the respective ASAT2.
   enzyme: sucrose 4-isovalerate-3-O-lauroyltransferase [Solanum lycopersicum], encoded by ASAT2; inhibited by lauroyl-CoA; evidence: PMID 16616872, 26715757. Note: 92 genes presumably encoding for acyltransferases of the BAHD family have been identified in the genome of Solanum lycopsersicum potentially able to decorate the backbone of sucrose. Those specialized acylsucrose metabolites are found in abundance in trichomes of members of the Solanaceae family. Strong candidate genes have been silenced in RNAi transformed Solanum lycopersicum plants. The subsequent metabolic profiling revealed that the ASAT2 encoded protein from Solanum lycopsersicum was able to use monoacylated metabolites produced by the ASAT1 encoded acyltransferase, to utilize various acyl-CoA's for further acylation. The ASAT2 encoded protein was heterologously expressed in E. coli, purified to homogeneity and subjected to biochemical assays to determine catalytic properties and substrate specificities. Using the recombinant ASAT2 acyltransferase of Solanum lycopersicum and sucrose-4-isovalerate as substrate demonstrated the ability of the enzyme to efficiently use short and long chain acyl-CoA's. With the exception of the acyl donor isovaleryl-CoA which only generated negligible amounts of sucrose-3,4-diisovalerate, the ASAT2 encoded acyltransferase readily acylated the 3-position of the pyranose moiety of sucrose-4-isovalerate and formed sucrose-3-isobutanoyl-4-isovalerate with isobutanoyl-CoA, sucrose-3-decanoyl-4-isovalerate with 2-methylbutanoyl-CoA, sucrose-3-lauroyl-4-isovalerate with decanoyl-CoA and sucrose-3-(2-methyl)butyryl-4-isovalerate with lauroyl-CoA. As previously shown for ASAT1, the ASAT2 encoded protein was also inhibited by increasing concentration of the long-chain acyl-CoA lauroyl-CoA. In addition, functional complementation of introgression mutants with the ASAT2 gene restored the metabolic profile of Solanum lycopsersicum and confirmed the function of the ASAT2 encoded protein as 3-O-acyltransferase participating in the biosynthesis of a variety of oligo-acylsucroses. The function of the ASAT2 encoded acyltransferase was also shown in an in vitro experiment where all four acyltransferases (ASAT1-4) are in the mix and act simultaneously on sucrose and various acyl-CoA's producing the main acylsucrose metabolites found in Solanum lycopersicum. The substrate specificity of the ASAT2 enzyme has been shown to be dependent on two amino acid residues in the vicinity of the putative acyl-CoA-binding pocket, i.e. Val/Phe408 which strongly determined whether or not isovaleryl-CoA is used as acyl donor and Leu43 which governed the use of 2-methylbutanoyl-CoA as acyl donor. The mRNA of ASAT2 has been shown by to accumulate in the I/IV-trichomes, the presumed place of production of acylsugars in Solanum lycopersicum. The tip cells of I/IV-trichomes also highly expressed GFP (green fluorescent protein)-β-glucuronidase (GFP-GUS) reporter genes associated with ASAT2 confirming the cellular location of the enzyme.
3. 4-(3-methylbutanoyl)sucrose + decanoyl-CoA => 3-decanoyl-4-(3-methylbutanoyl)sucrose + coenzyme A (EC 2.3.1)
   enzyme: sucrose 4-isovalerate-3-O-decanoyltransferase [Solanum pennellii], encoded by ASAT2; evidence: PMID 16616872, 26715757. Note: Using an genomic approach potential acyltransferases of the BAHD family have been identified in the genome of Solanum lycopsersicum presumed to be able decorating the backbone of sucrose. The orthologous gene to the Solanum lycopersicum ASAT2 encoded acyltransferase in Solanum pennellii, also referred to as ASAT2, has an amino acid identity of 95.1% to ASAT2 from Solanum lycopersicum. However, the acyltransferase ASAT2 from Solanum penellii exhibited only very low catalytic activities with sucrose-4-isovalerate and the various acyl-CoA's such as isovaleryl-CoA, isobutanoyl-CoA, 2-methylbutanoyl-CoA, decanoyl-CoA and lauroyl-CoA to form the respective sucrose-3,4-diisovalerate, sucrose-3-isobutanoyl-4-isovalerate, sucrose-3-decanoyl-4-isovalerate, sucrose-3-lauroyl-4-isovalerate and sucrose-3-(2-methyl)butyryl-4-isovalerate. Transgenic plant experiments crossing ASAT2 mutants, the Solanum pennellii ASAT2 and the ASAT2 gene of Solanum lycopersicum revealed the recessive nature of ASAT2 in Solanum pennellii. Nevertheless, mRNA of ASAT2 accumulates in I/IV-trichomes of Solanum pennellii showing the high expression of the respective ASAT2.
   enzyme: sucrose 4-isovalerate-3-O-decanoyltransferase [Solanum lycopersicum], encoded by ASAT2; evidence: PMID 16616872, 26715757. Note: 92 genes presumably encoding for acyltransferases of the BAHD family have been identified in the genome of Solanum lycopsersicum potentially able to decorate the backbone of sucrose. Those specialized acylsucrose metabolites are found in abundance in trichomes of members of the Solanaceae family. Strong candidate genes have been silenced in RNAi transformed Solanum lycopersicum plants. The subsequent metabolic profiling revealed that the ASAT2 encoded protein from Solanum lycopsersicum was able to use monoacylated metabolites produced by the ASAT1 encoded acyltransferase, to utilize various acyl-CoA's for further acylation. The ASAT2 encoded protein was heterologously expressed in E. coli, purified to homogeneity and subjected to biochemical assays to determine catalytic properties and substrate specificities. Using the recombinant ASAT2 acyltransferase of Solanum lycopersicum and sucrose-4-isovalerate as substrate demonstrated the ability of the enzyme to efficiently use short and long chain acyl-CoA's. With the exception of the acyl donor isovaleryl-CoA which only generated negligible amounts of sucrose-3,4-diisovalerate, the ASAT2 encoded acyltransferase readily acylated the 3-position of the pyranose moiety of sucrose-4-isovalerate and formed sucrose-3-isobutanoyl-4-isovalerate with isobutanoyl-CoA, sucrose-3-decanoyl-4-isovalerate with 2-methylbutanoyl-CoA, sucrose-3-lauroyl-4-isovalerate with decanoyl-CoA and sucrose-3-(2-methyl)butyryl-4-isovalerate with lauroyl-CoA. As previously shown for ASAT1, the ASAT2 encoded protein was also inhibited by increasing concentration of the long-chain acyl-CoA lauroyl-CoA. In addition, functional complementation of introgression mutants with the ASAT2 gene restored the metabolic profile of Solanum lycopsersicum and confirmed the function of the ASAT2 encoded protein as 3-O-acyltransferase participating in the biosynthesis of a variety of oligo-acylsucroses. The function of the ASAT2 encoded acyltransferase was also shown in an in vitro experiment where all four acyltransferases (ASAT1-4) are in the mix and act simultaneously on sucrose and various acyl-CoA's producing the main acylsucrose metabolites found in Solanum lycopersicum. The substrate specificity of the ASAT2 enzyme has been shown to be dependent on two amino acid residues in the vicinity of the putative acyl-CoA-binding pocket, i.e. Val/Phe408 which strongly determined whether or not isovaleryl-CoA is used as acyl donor and Leu43 which governed the use of 2-methylbutanoyl-CoA as acyl donor. The mRNA of ASAT2 has been shown by to accumulate in the I/IV-trichomes, the presumed place of production of acylsugars in Solanum lycopersicum. The tip cells of I/IV-trichomes also highly expressed GFP (green fluorescent protein)-β-glucuronidase (GFP-GUS) reporter genes associated with ASAT2 confirming the cellular location of the enzyme.
4. 4-(3-methylbutanoyl)sucrose + 3-methylbutanoyl-CoA => 3,4-di(3-methylbutanoyl)sucrose + coenzyme A (EC 2.3.1)
   enzyme: sucrose 4-isovalerate-3-O-isovaleryltransferase [Solanum pennellii], encoded by ASAT2; evidence: PMID 16616872, 26715757. Note: Using an genomic approach potential acyltransferases of the BAHD family have been identified in the genome of Solanum lycopsersicum presumed to be able decorating the backbone of sucrose. The orthologous gene to the Solanum lycopersicum ASAT2 encoded acyltransferase in Solanum pennellii, also referred to as ASAT2, has an amino acid identity of 95.1% to ASAT2 from Solanum lycopersicum. However, the acyltransferase ASAT2 from Solanum penellii exhibited only very low catalytic activities with sucrose-4-isovalerate and the various acyl-CoA's such as isovaleryl-CoA, isobutanoyl-CoA, 2-methylbutanoyl-CoA, decanoyl-CoA and lauroyl-CoA to form the respective sucrose-3,4-diisovalerate, sucrose-3-isobutanoyl-4-isovalerate, sucrose-3-decanoyl-4-isovalerate, sucrose-3-lauroyl-4-isovalerate and sucrose-3-(2-methyl)butyryl-4-isovalerate. Transgenic plant experiments crossing ASAT2 mutants, the Solanum pennellii ASAT2 and the ASAT2 gene of Solanum lycopersicum revealed the recessive nature of ASAT2 in Solanum pennellii. Nevertheless, mRNA of ASAT2 accumulates in I/IV-trichomes of Solanum pennellii showing the high expression of the respective ASAT2.
   enzyme: sucrose 4-isovalerate-3-O-isovaleryltransferase [Solanum lycopersicum], encoded by ASAT2; evidence: PMID 16616872, 26715757. Note: 92 genes presumably encoding for acyltransferases of the BAHD family have been identified in the genome of Solanum lycopsersicum potentially able to decorate the backbone of sucrose. Those specialized acylsucrose metabolites are found in abundance in trichomes of members of the Solanaceae family. Strong candidate genes have been silenced in RNAi transformed Solanum lycopersicum plants. The subsequent metabolic profiling revealed that the ASAT2 encoded protein from Solanum lycopsersicum was able to use monoacylated metabolites produced by the ASAT1 encoded acyltransferase, to utilize various acyl-CoA's for further acylation. The ASAT2 encoded protein was heterologously expressed in E. coli, purified to homogeneity and subjected to biochemical assays to determine catalytic properties and substrate specificities. Using the recombinant ASAT2 acyltransferase of Solanum lycopersicum and sucrose-4-isovalerate as substrate demonstrated the ability of the enzyme to efficiently use short and long chain acyl-CoA's. With the exception of the acyl donor isovaleryl-CoA which only generated negligible amounts of sucrose-3,4-diisovalerate, the ASAT2 encoded acyltransferase readily acylated the 3-position of the pyranose moiety of sucrose-4-isovalerate and formed sucrose-3-isobutanoyl-4-isovalerate with isobutanoyl-CoA, sucrose-3-decanoyl-4-isovalerate with 2-methylbutanoyl-CoA, sucrose-3-lauroyl-4-isovalerate with decanoyl-CoA and sucrose-3-(2-methyl)butyryl-4-isovalerate with lauroyl-CoA. As previously shown for ASAT1, the ASAT2 encoded protein was also inhibited by increasing concentration of the long-chain acyl-CoA lauroyl-CoA. In addition, functional complementation of introgression mutants with the ASAT2 gene restored the metabolic profile of Solanum lycopsersicum and confirmed the function of the ASAT2 encoded protein as 3-O-acyltransferase participating in the biosynthesis of a variety of oligo-acylsucroses. The function of the ASAT2 encoded acyltransferase was also shown in an in vitro experiment where all four acyltransferases (ASAT1-4) are in the mix and act simultaneously on sucrose and various acyl-CoA's producing the main acylsucrose metabolites found in Solanum lycopersicum. The substrate specificity of the ASAT2 enzyme has been shown to be dependent on two amino acid residues in the vicinity of the putative acyl-CoA-binding pocket, i.e. Val/Phe408 which strongly determined whether or not isovaleryl-CoA is used as acyl donor and Leu43 which governed the use of 2-methylbutanoyl-CoA as acyl donor. The mRNA of ASAT2 has been shown by to accumulate in the I/IV-trichomes, the presumed place of production of acylsugars in Solanum lycopersicum. The tip cells of I/IV-trichomes also highly expressed GFP (green fluorescent protein)-β-glucuronidase (GFP-GUS) reporter genes associated with ASAT2 confirming the cellular location of the enzyme.
5. 4-(3-methylbutanoyl)sucrose + isobutanoyl-CoA => 3-isobutanoyl-4-(3-methylbutanoyl)sucrose + coenzyme A (EC 2.3.1)
   enzyme: sucrose 4-isovalerate-3-O-isobutyryltransferase [Solanum pennellii], encoded by ASAT2; evidence: PMID 16616872, 26715757. Note: Using an genomic approach potential acyltransferases of the BAHD family have been identified in the genome of Solanum lycopsersicum presumed to be able decorating the backbone of sucrose. The orthologous gene to the Solanum lycopersicum ASAT2 encoded acyltransferase in Solanum pennellii, also referred to as ASAT2, has an amino acid identity of 95.1% to ASAT2 from Solanum lycopersicum. However, the acyltransferase ASAT2 from Solanum penellii exhibited only very low catalytic activities with sucrose-4-isovalerate and the various acyl-CoA's such as isovaleryl-CoA, isobutanoyl-CoA, 2-methylbutanoyl-CoA, decanoyl-CoA and lauroyl-CoA to form the respective sucrose-3,4-diisovalerate, sucrose-3-isobutanoyl-4-isovalerate, sucrose-3-decanoyl-4-isovalerate, sucrose-3-lauroyl-4-isovalerate and sucrose-3-(2-methyl)butyryl-4-isovalerate. Transgenic plant experiments crossing ASAT2 mutants, the Solanum pennellii ASAT2 and the ASAT2 gene of Solanum lycopersicum revealed the recessive nature of ASAT2 in Solanum pennellii. Nevertheless, mRNA of ASAT2 accumulates in I/IV-trichomes of Solanum pennellii showing the high expression of the respective ASAT2.
   enzyme: sucrose 4-isovalerate-3-O-isobutyryltransferase [Solanum lycopersicum], encoded by ASAT2; evidence: PMID 16616872, 26715757. Note: 92 genes presumably encoding for acyltransferases of the BAHD family have been identified in the genome of Solanum lycopsersicum potentially able to decorate the backbone of sucrose. Those specialized acylsucrose metabolites are found in abundance in trichomes of members of the Solanaceae family. Strong candidate genes have been silenced in RNAi transformed Solanum lycopersicum plants. The subsequent metabolic profiling revealed that the ASAT2 encoded protein from Solanum lycopsersicum was able to use monoacylated metabolites produced by the ASAT1 encoded acyltransferase, to utilize various acyl-CoA's for further acylation. The ASAT2 encoded protein was heterologously expressed in E. coli, purified to homogeneity and subjected to biochemical assays to determine catalytic properties and substrate specificities. Using the recombinant ASAT2 acyltransferase of Solanum lycopersicum and sucrose-4-isovalerate as substrate demonstrated the ability of the enzyme to efficiently use short and long chain acyl-CoA's. With the exception of the acyl donor isovaleryl-CoA which only generated negligible amounts of sucrose-3,4-diisovalerate, the ASAT2 encoded acyltransferase readily acylated the 3-position of the pyranose moiety of sucrose-4-isovalerate and formed sucrose-3-isobutanoyl-4-isovalerate with isobutanoyl-CoA, sucrose-3-decanoyl-4-isovalerate with 2-methylbutanoyl-CoA, sucrose-3-lauroyl-4-isovalerate with decanoyl-CoA and sucrose-3-(2-methyl)butyryl-4-isovalerate with lauroyl-CoA. As previously shown for ASAT1, the ASAT2 encoded protein was also inhibited by increasing concentration of the long-chain acyl-CoA lauroyl-CoA. In addition, functional complementation of introgression mutants with the ASAT2 gene restored the metabolic profile of Solanum lycopsersicum and confirmed the function of the ASAT2 encoded protein as 3-O-acyltransferase participating in the biosynthesis of a variety of oligo-acylsucroses. The function of the ASAT2 encoded acyltransferase was also shown in an in vitro experiment where all four acyltransferases (ASAT1-4) are in the mix and act simultaneously on sucrose and various acyl-CoA's producing the main acylsucrose metabolites found in Solanum lycopersicum. The substrate specificity of the ASAT2 enzyme has been shown to be dependent on two amino acid residues in the vicinity of the putative acyl-CoA-binding pocket, i.e. Val/Phe408 which strongly determined whether or not isovaleryl-CoA is used as acyl donor and Leu43 which governed the use of 2-methylbutanoyl-CoA as acyl donor. The mRNA of ASAT2 has been shown by to accumulate in the I/IV-trichomes, the presumed place of production of acylsugars in Solanum lycopersicum. The tip cells of I/IV-trichomes also highly expressed GFP (green fluorescent protein)-β-glucuronidase (GFP-GUS) reporter genes associated with ASAT2 confirming the cellular location of the enzyme.

Genes (1): ASAT2

Pathway name: diacylsucrose biosynthesis (Solanum)

Identifier: PWY18C3-9
Pathway class: Acylsugar biosynthesis
Part of: superpathway of acylsucrose biosynthesis (cultivated tomato)
Linked pathways: 3-decanoyl-4-(3-methylbutanoyl)sucrose -> triacylsucrose biosynthesis (Solanum); 3-isobutanoyl-4-(3-methylbutanoyl)sucrose -> triacylsucrose biosynthesis (Solanum); 3-dodecanoyl-4-(3-methylbutanoyl)sucrose -> triacylsucrose biosynthesis (Solanum); 3-(2-methylbutanoyl)-4-(3-methylbutanoyl)sucrose -> triacylsucrose biosynthesis (Solanum); 4-(3-methylbutanoyl)sucrose -> monoacylsucrose biosynthesis (Solanum)
Expected taxonomic range: Solanaceae
References: PMID 2652002, 11607435, 21068365, 21518882, 20113441, 23054567, 24772058, 16664099, 22988115, 25862303, 26715757, 16616872

Summary:
Diacylsucroses (this pathway) are the metabolic intermediates biosynthesized from monoacylsucroses (see monoacylsucrose biosynthesis (Solanum)) and precursors on the way to the triacyl- (see triacylsucrose biosynthesis (Solanum)) and tetraacyl sucroses (see tetraacylsucrose biosynthesis (Solanum)) usually accumulating in the cultivated tomato (Solanum lycopersicum) [PMID 22988115, 24772058]. Acylsucroses (summarized in in superpathway of acylsucrose biosynthesis (cultivated tomato)) as well as acylglucoses [PMID 11607435] are produced in glandular trichomes of and confined to plants of the Solanaceae family [PMID 2652002]. Acylsugars have been shown to exhibit broad-spectrum insecticidal properties through interacting with phytohormones [PMID 21068365] and feeding behaviors of pests. Acylsugars also serve as first food for pest larvae causing them to emit distinctive volatiles which then attract predators of those larvae [PMID 21518882]. Moreover, acylsugars have commercial value as safe additives to food, cosmetics and pharmaceutical products. The wide occurrence and diversity of acylsucrose and acylglucose compounds is a characteristic feature for the genus of Solanum [PMID 20113441] and has prompted the research on their basic pathways. The high variability of acylated sucrose is particularly obvious in wild species of Solanum (see acylsucrose biosynthesis (Solanum pennellii) and acylsucrose biosynthesis (Solanum habrochaites)) and appears to be associated with geographical locations [PMID 23054567]. A useful tool to elucidate the diverse acylation on both the pyranose and furanose moieties of the sucrose scaffold was the generation of ingression lines with species possessing acylsugars of unique acylation patterns [PMID 24772058]. The catalyzing enzymes for the versatile decoration of acylsucrose metabolites found in the Solaneceae family are BAHD acyltransferases [PMID 16616872]. During evolution some of the encoding genes have undergone structural changes which influence the resulting proteins to accept acyl donors of different length and process acylation on varying positions of the respective pyranose and furanose rings [PMID 25862303] (see triacylsucrose biosynthesis (Solanum)). A functional genomics approach was used to identify genes encoding for potential acyltransferases of the BAHD family in Solanum lycopersicum and Solanum pennellii. Metabolic profiling of RNAi silenced Solanum lycopersicum plants indicated the gene ASAT2 (Solyc04g012020) as the acyltransferase involved in the second acylation step. This has been confirmed through RNAi silenced plants, in vitro assays with heterologously expressed protein and functional complementation of introgression mutants with the ASAT2 gene which restored the metabolic profile of Solanum lycopsersicum. In summary, it could be demonstrated that the ASAT2 encoded acyltransferase readily acylated the 3-position of the pyranose moiety of sucrose-4-isovalerate and formed sucrose-3-isobutanoyl-4-isovalerate with isobutanoyl-CoA, sucrose-3-decanoyl-4-isovalerate with 2-methylbutanoyl-CoA, sucrose-3-lauroyl-4-isovalerate with decanoyl-CoA and sucrose-3-(2-methyl)butyryl-4-isovalerate with lauroyl-CoA [PMID 26715757]. In addition, the substrate specificity of the ASAT2 enzyme has been shown to be dependent on two amino acid residues in the vicinity of the putative acyl-CoA-binding pocket, i.e. Val/Phe408 which strongly determined whether or not isovaleryl-CoA is used as acyl donor and Leu43 which governed the use of 2-methylbutanoyl-CoA as acyl donor [PMID 26715757].
